Mitochondrial degradosome complex
Organism: Saccharomyces cerevisiae S288C
Complex Portal accession: CPX-3180
Also called: mtEXO complex
Assembly: Heterodimer

Plays an essential role in mitochondrial RNA turnover, degrading structured RNA in an ATP-dependent manner. Helicase activity of the degradosome is more efficient with substrates with 3'-overhangs, and requires the presence of DSS1. Unprocessed rRNA and mRNA accumulate in cells lacking degradosome activity, however, tRNA maturation is unaffected, indicating that this complex is not directly involved in RNA processing. Instead, the degradosome complex is likely part of the mitochondrial RNA surveillance system, which degrades aberrant and unprocessed RNAs.

Properties: The complex MW is 160kDa. RNA helicase activity essential for exoribonuclease activity. The degradosome exoribonuclease activity has a Km of 0.9 +/- 0.2 uM.

Gene Ontology: mitochondrial degradosome (GO:0045025); exoribonuclease II activity (GO:0008859); RNA helicase activity (GO:0003724); RNA binding (GO:0003723); mitochondrial RNA catabolic process (GO:0000957)

Components:
1. SUV3 (ATP-dependent RNA helicase SUV3, mitochondrial, UniProt P32580), 1 copy
2. DSS1 (Exoribonuclease II, mitochondrial, UniProt P39112), 1 copy

EC: 3.6.4.13, 3.1.13.1
Rhea reactions: RHEA:13065
Evidence: physical interaction evidence used in manual assertion (ECO:0000353); intact:EBI-9694943
References: PMID 12426313, PMID 17658549